Paip2 (MGI:MGI:1915119)
Organism: Mus musculus
Type: Gene Ontology causal activity model

Annotated activities:
- Paip2 has mRNA binding; occurs in brain [PMID 23622065]
- Paip2 has mRNA regulatory element binding translation repressor activity [PMID 16804161]
- Paip2 acts causally upstream of or within regulation of long-term synaptic potentiation [PMID 23622065]
- Paip2 acts causally upstream of or within memory [PMID 23622065]
- Paip2 acts causally upstream of or within regulation of translation [PMID 20739757]
- Paip2 acts causally upstream of or within spermatogenesis [PMID 20739757]
- Paip2 acts causally upstream of or within regulation of translation (input Akap4) [PMID 22190698]
- Paip2 acts causally upstream of or within negative regulation of translation (input Camk2a) [PMID 23622065]
- Paip2 acts causally upstream of or within negative regulation of translation [PMID 16804161]
- Paip2 acts causally upstream of or within regulation of translation (input Hk1) [PMID 22190698]
- Paip2 has poly(A) binding [PMID 16804161]
Other statements:
- Paip2 (located in cytoplasm (part of male germ cell)) [PMID 20739757]